(3R)-3-hydroxyacyl-[acyl-carrier protein]:UDP-N-acetyl-alpha-D-glucosamine 3-O-(3-hydroxyacyl)transferase
KEGG reaction R12920

Equation:
(3R)-3-Hydroxyacyl-[acyl-carrier protein] + UDP-N-acetyl-alpha-D-glucosamine <=> Acyl-carrier protein + UDP-3-O-[(3R)-3-hydroxyacyl]-N-acetyl-alpha-D-glucosamine

Compounds:
* UDP-N-acetyl-alpha-D-glucosamine (C00043, C17H27N3O17P2)
* Acyl-carrier protein (C00229, HSR)
* (3R)-3-Hydroxyacyl-[acyl-carrier protein] (C01271, C3H4O2SR2)
* UDP-3-O-[(3R)-3-hydroxyacyl]-N-acetyl-alpha-D-glucosamine (C22418, C20H30N3O19P2R)

Substrate-product pairs:
* Acyl-carrier protein / (3R)-3-Hydroxyacyl-[acyl-carrier protein] (RC00039)
* UDP-N-acetyl-alpha-D-glucosamine / UDP-3-O-[(3R)-3-hydroxyacyl]-N-acetyl-alpha-D-glucosamine (RC00055)

Enzymes:
* acyl-[acyl-carrier-protein]---UDP-N-acetylglucosamine O-acyltransferase (EC 2.3.1.129)
